Ceramide kinase (CERK, UniProt Q8TCT0)

Organism: Homo sapiens
Cofactors: Calcium, Magnesium
EC: 2.7.1.138

Function:
Catalyzes specifically the phosphorylation of ceramide to form ceramide 1-phosphate. Acts efficiently on natural and analog ceramides (C6, C8, C16 ceramides, and C8-dihydroceramide), to a lesser extent on C2-ceramide and C6-dihydroceramide, but not on other lipids, such as various sphingosines. Binds phosphoinositides

Reactions catalysed:
Ceramide (d18:1/18:0) + Adenosine triphosphate => CerP(d18:1/18:0) + Adenosine diphosphate